acbd3, acyl-Coenzyme A binding domain containing 3 (Danio rerio)
============================================================

Lipid-related gene in the LIPID MAPS Proteome Database (LMP011745). Gene ID 406270. UniProt Q7SYL2.

Synonyms: fa20g08; zgc:66303; wu:fa20g08; si:dkey-267p15.1
Similarity: Contains ACB (acyl-CoA-binding) domain.
GO function: fatty-acyl-CoA binding (IEA)
Domains: Acyl-CoA-binding protein, ACBP; FERM/acyl-CoA-binding protein, 3-helical bundle